Regulation of thyroid hormone activity

Organism: Homo sapiens
Source: Reactome R-HSA-350864; GO: thyroid hormone metabolic process (GO:0042403)

Parent pathway: Thyroxine biosynthesis

Production and secretion of the thyroid hormone T3 and its inactive precursor T4 by thyroid follicular cells is regulated by Thyroid-stimulating hormone (TSH, thyrotropin) signalling and several feedback loops involving iodine and thyroglobulin (reviewed in Köhrle, 1999; Kleinau et al., 2013; Jing & Zhang, 2022).
PMID: 17016550

Steps (the source gives no order):

Reaction 1: Thyroxine is deiodinated to triiodothyronine
Iodothyronine deiodinases 1 and 2 (DIO1/2) are the vertebrate enzymes responsible for the deiodination of the prohormone thyroxine (T4; 3,5,3',5'-tetraiodothyronine) into the biologically active hormone T3 (3,5,3'-triiodothyronine). DIO1/2 activity is critical for appropriate T3 levels in the brain during development.
Inputs: NADPH + T4 + H+
Outputs: I- + T3 + NADP+
Location: cytosol
Catalyst: DIO dimer [endoplasmic reticulum membrane], thyroxine 5'-deiodinase activity (EC 1.21.99.4)
Where:
  T4 = L-thyroxine zwitterion
  I- = iodide
  T3 = 3,3',5-triiodo-L-thyronine zwitterion
  DIO dimer = any of DIO1 dimer, DIO2 homodimer
  DIO1 dimer = complex of 2 DIO1
  DIO2 homodimer = complex of 2 DIO2
PMID: 1400883
Follows, from another pathway: Two DITs combine to form thyroxine (in Thyroxine biosynthesis)

Reaction 2: Thyroxine is deiodinated to reverse triiodothyronine (RT3)
Type III iodothyronine deiodinase (DIO3) is an integral membrane protein (Baqui M et al, 2003) and catalyzes the conversion of T4 (3,5,3',5'-tetraiodothyronine) into RT3 (3,3',5'-triiodothyronine) and T3 (3,5,3'-triiodothyronine) into T2 (3,3'-diiodothyronine). Both RT3 and T2 are inactive metabolites. It is thought DIO3 plays an essential role for regulation of thyroid hormone inactivation during embryological development.
Inputs: NADPH + T4 + H+
Outputs: I- + T3 + NADP+
Location: cytosol
Catalyst: DIO3 dimer [plasma membrane], thyroxine 5-deiodinase activity (EC 1.21.99.3)
Where:
  DIO3 dimer = complex of 2 DIO3
PMID: 7593630, 12419801

Genes (3): DIO1, DIO2, DIO3